MNXR103488: RE0926

Reaction: alpha-maltopentaose + H2O = alpha-maltotetraose + beta-D-fructose
Mass and charge balanced.
Compounds:
- alpha-maltopentaose (MNXM1104039; chebi:61952), C30H52O26, charge 0, SMILES OC[C@H]1O[C@H](O[C@H]2[C@H](O)[C@@H](O)[C@@H](O[C@H]3[C@H](O)[C@@H](O)[C@@H](O[C@H]4[C@H](O)[C@@H](O)[C@@H](O[C@H]5[C@H](O)[C@@H](O)[C@@H](O)O[C@@H]5CO)O[C@@H]4CO)O[C@@H]3CO)O[C@@H]2CO)[C@H](O)[C@@H](O)[C@@H]1O
- H2O (WATER; mnx:WATER), H2O, charge 0, SMILES [H]O[H]
- alpha-maltotetraose (MNXM1104617; chebi:61988), C24H42O21, charge 0, SMILES OC[C@H]1O[C@H](O[C@H]2[C@H](O)[C@@H](O)[C@@H](O[C@H]3[C@H](O)[C@@H](O)[C@@H](O[C@H]4[C@H](O)[C@@H](O)[C@@H](O)O[C@@H]4CO)O[C@@H]3CO)O[C@@H]2CO)[C@H](O)[C@@H](O)[C@@H]1O
- beta-D-fructose (MNXM1364098; chebi:28645), C6H12O6, charge 0, SMILES OC[C@H]1O[C@](O)(CO)[C@@H](O)[C@@H]1O

The same reaction in each source database:
- BiGG RE0926C (RE0926): D-Fructose + Maltotetraose = H2O H2O + Maltopentaose
- VMH RE0926C: Water + maltopentaose => D-Fructose + Maltotetraose
